(Gal)2 (GlcNAc)2 (Man)1 (Neu5Ac)2 (Ser/Thr)1
KEGG glycan G13090

[Properties]
- Mass: 1475.3 (Ser/Thr)
- Composition: (Gal)2 (GlcNAc)2 (Man)1 (Neu5Ac)2 (Ser/Thr)1

[Pathways]
- Mannose type O-glycan biosynthesis (map00515)
- Metabolic pathways (map01100)
